MNXR145801: Nucleoside-triphosphatase (dITP)

Reaction: H(+) + dIDP + phosphate = dITP + H2O
Mass and charge balanced.
Compounds:
- H(+) (MNXM1; mnx:PROTON), H, charge 1, SMILES [H+]
- dIDP (MNXM2174; chebi:62286), C10H11N4O10P2, charge -3, SMILES O=C1NC=NC2=C1N=CN2[C@H]1C[C@H](O)[C@@H](COP(=O)([O-])OP(=O)([O-])[O-])O1
- phosphate (MNXM9; chebi:43474), HO4P, charge -2, SMILES [H]OP(=O)([O-])[O-]
- dITP (MNXM728062; chebi:61382), C10H11N4O13P3, charge -4, SMILES O=C1NC=NC2=C1N=CN2[C@H]1C[C@H](O)[C@@H](COP(=O)([O-])OP(=O)([O-])OP(=O)([O-])[O-])O1
- H2O (WATER; mnx:WATER), H2O, charge 0, SMILES [H]O[H]
EC numbers: 3.6.1.15 (nucleoside-triphosphate phosphatase)

The same reaction in each source database:
- BiGG NTP11 (Nucleoside-triphosphatase (dITP)): DIDP; 2'-deoxyinosine-5'-diphosphate(3-) + H+ + Phosphate = DITP(4-) + H2O H2O
- Rhea 30859: dITP + H2O = dIDP + phosphate + H(+)
- ModelSEED rxn09011 (nucleoside-triphosphatase (dITP); NTP11): H2O + dITP = Phosphate + H+ + dIDP
